Kinetic measurements of one enzymatic reaction
Pseudomonas stutzeri: catechol 2,3-dioxygenase (EC 1.13.11.2), cdo (Q8KLV4). Source: The role of the conserved residues His-246, His-199, and Tyr-255 in the catalysis of catechol 2,3-dioxygenase from Pseudomonas stutzeri OX1 (PMID 15347689).
  forward direction; recombinant; pH 7.5, 25 °C; Km(4-Formylcatechol) 0.000188 ± 1.7e-05 M, kcat/Km(4-Formylcatechol) 8.5e+04 M^-1 s^-1, kcat 16 ± 1 s^-1
  forward direction

Reaction: O2 + 4-Formylcatechol <-> 2-Hydroxy-5-formyl-muconate semialdehyde (SABIO-RK)
MetaNetX Reaction: MNXR133815